Pathway figure: Immunomodulatory role of the hepatocyte during HCV infection: driving CD4+CD25+Foxp3+ Regulatory T cell Development through the Tim-3/Gal-9 Pathway
Paper: Immunomodulatory role of the hepatocyte during HCV infection: driving CD4+CD25+Foxp3+ Regulatory T cell Development through the Tim-3/Gal-9 Pathway. Xiao J. Ji, et al. Eur J Immunol. ;43(2):458-467. PMC3757554, Fig. 6
Candidate Homo sapiens genes, from OCR of the figure and alias matching: TGFB3, CD4, HAVCR2, TGFB2, TGFB1

Caption: HCV-infected hepatocytes express HCV, Gal-9, and TGF-β proteins. CD4+ T cells exposed to this milieu up-regulate Tim-3 expression and are driven toward a CD4+CD25+Foxp3+regulatory phenotype, but there is apoptosis of CD4+CD25+Foxp3− effector T cells. This would counter immunopathology but favor viral persistence.
